Pathway: gluconeogenesis
Organism: Clostridium botulinum (strain Kyoto / Type A2)

Class: Carbohydrate biosynthesis

Member: Fructose-1,6-bisphosphatase class 3, gene fbp (CLM_0607), UniProt C1FSJ4, EC 3.1.3.11
  beta-D-fructose 1,6-bisphosphate + H2O = beta-D-fructose 6-phosphate + phosphate [RHEA:11064]
  Cofactors: Mn(2+)
  Evidence for the pathway: by sequence model
